A human disease entry

Genes
  CIRH1A (UTP4 small subunit processome component)

Pathways
  Ribosome biogenesis in eukaryotes (hsa03008)

The disease described above: North American Indian childhood cirrhosis
KEGG disease H02194
Category: Digestive system disease

North American Indian childhood cirrhosis (NAIC) is a severe autosomal-recessive intrahepatic cholestasis found in aboriginal children from northwestern Quebec. It typically presents with transient neonatal jaundice, in a child who is otherwise healthy, and progresses to biliary cirrhosis and portal hypertension. It has reported that a missense mutation in Cirhin causes NAIC. Cirhin/UTP4 is known to be required for ribosome biogenesis.

Classification
  Human diseases in ICD-11 classification > 13 Diseases of the digestive system > Diseases of liver > DB93  Hepatic fibrosis or cirrhosis

Cross-references
  ICD-11: DB93.20
  OMIM: 604901

References
  Drouin E et al. North American Indian cirrhosis in children: a review of 30 cases. J Pediatr Gastroenterol Nutr 31:395-404 (2000) doi:10.1097/00005176-200010000-00013
  Chagnon P et al. A missense mutation (R565W) in cirhin (FLJ14728) in North American Indian childhood cirrhosis. Am J Hum Genet 71:1443-9 (2002) doi:10.1086/344580
